Organism: Pseudomonas aeruginosa PAO1
Location: Cytoplasmic
General function: isoprenoid catabolic process
Specific function: ligase activity, methylcrotonoyl-CoA carboxylase activity, methylcrotonoyl-CoA carboxylase activity

## Gene Ontology
Function: ligase activity; methylcrotonoyl-CoA carboxylase activity; methylcrotonoyl-CoA carboxylase activity
Process: isoprenoid catabolic process

Protein: methylcrotonyl-CoA carboxylase, beta-subunit MccB; beta subunit of geranoyl-CoA carboxylase, GnyB (liuB, PA2014); also called gnyB